Vereinfachte Darstellung des Purinstoffwechsel physiologisch (schwarz) sowie bei Xanthinurie (blau): XOR katalysiert die Bildung von Xanthin aus Hypoxanthin und von Harnsäure aus Xanthin
Langjährige Myalgien und Hypourikämie bei einer jungen Frau. Ruta Venyte, et al. Z Rheumatol. 2025 Aug 14;84(9). PMC12605529, F3

Vereinfachte Darstellung des Purinstoffwechsel physiologisch (schwarz) sowie bei Xanthinurie (blau): XOR katalysiert die Bildung von Xanthin aus Hypoxanthin und von Harnsäure aus Xanthin. Xanthin wird ebenfalls aus Guanin gebildet. Bei der klassischen Xanthinurie akkumuliert aufgrund der fehlenden Funktion der XOR Hypoxanthin und Xanthin, wobei Hypoxanthin ebenfalls über den Salvage Pathway zurückgebildet wird zu Inosinmonophosphat (IMP)

Candidate Homo sapiens genes, from OCR of the figure and alias matching: NT5C2, IMPA1, BRAP, APRT, MFAP1, XDH
